QRFP receptor
Class: G protein-coupled receptor

Members:
- QRFP receptor: QRFPR (pyroglutamylated RFamide peptide receptor)